Sall2 (MGI:MGI:1354373)
GO-CAM causal activity model. Organism: Mus musculus.

Annotated activities:
- Sall2 acts causally upstream of or within neural tube development (results in development of tail neural tube) [mutant phenotype: PMID 18818376]